# APOBEC1 complementation factor (gene A1CF, UniProt Q9NQ94, HMDBP10774, locus 10q11.23); also called APOBEC1-stimulating protein

Organism: Homo sapiens
Location: Nucleus; Cytoplasm; Endoplasmic reticulum
General function: Involved in nucleotide binding
Specific function: Essential component of the apolipoprotein B mRNA editing enzyme complex which is responsible for the postranscriptional editing of a CAA codon for Gln to a UAA codon for stop in APOB mRNA. Binds to APOB mRNA and is probably responsible for docking the catalytic subunit, APOBEC1, to the mRNA to allow it to deaminate its target cytosine. The complex also protects the edited APOB mRNA from nonsense-mediated decay
Domains: RRM_1 (PF00076)

## Associated metabolites
Cytosine

## Gene Ontology
Function: nucleic acid binding; nucleotide binding; binding

## References
PMID 14702039, PMID 15489334, PMID 15164054, PMID 10781591, PMID 10669759, PMID 11134005, PMID 11718896, PMID 11871661, PMID 12881431, PMID 12896982